Ttc8 (MGI:MGI:1923510)
GO-CAM causal activity model. Organism: Mus musculus.

Annotated activities:
- Ttc8 has RNA polymerase II-specific DNA-binding transcription factor binding [GO_REF:0000008]
- Ttc8 acts causally upstream of or within negative regulation of GTPase activity [PMID 23716571]
- Ttc8 acts causally upstream of or within multi-ciliated epithelial cell differentiation (occurs in ependymal cell; occurs in brain ventricle) [PMID 25605782]
- Ttc8 acts causally upstream of or within cilium assembly [PMID 21646512]
- Ttc8 acts causally upstream of or within protein localization to plasma membrane (occurs in cochlea; input Vangl2) [PMID 25605782]
- Ttc8 acts causally upstream of or within inner ear receptor cell stereocilium organization (occurs in cochlea; occurs in cochlear outer hair cell) [PMID 25605782]
- Ttc8 acts causally upstream of or within multicellular organism growth [PMID 21646512]
- Ttc8 acts causally upstream of or within establishment of planar polarity (occurs in macula of utricle) [PMID 25605782]
- Ttc8 acts causally upstream of or within inner ear receptor cell stereocilium organization (occurs in macula of utricle; occurs in vestibular hair cell) [PMID 25605782]
- Ttc8 acts causally upstream of or within establishment of epithelial cell apical/basal polarity (occurs in cochlear inner hair cell; occurs in cochlea) [PMID 25605782]
- Ttc8 acts causally upstream of or within establishment of epithelial cell apical/basal polarity (occurs in cochlear outer hair cell; occurs in cochlea) [PMID 25605782]
- Ttc8 acts causally upstream of or within renal tubule development [PMID 21646512]
- Ttc8 acts causally upstream of or within regulation of stress fiber assembly [PMID 23716571]
- Ttc8 acts causally upstream of or within axon guidance [PMID 21646512]
- Ttc8 acts causally upstream of or within camera-type eye photoreceptor cell differentiation [PMID 21646512]
- Ttc8 acts causally upstream of or within establishment of planar polarity (occurs in cochlea) [PMID 25605782]
- Ttc8 acts causally upstream of or within inner ear receptor cell stereocilium organization (occurs in cochlear inner hair cell; occurs in cochlea) [PMID 25605782]
- Ttc8 acts causally upstream of or within olfactory bulb development [PMID 21646512]
- Ttc8 acts causally upstream of or within regulation of protein localization [PMID 21646512]
- Ttc8 acts causally upstream of or within sensory perception of smell [PMID 21646512]
- Ttc8 acts causally upstream of or within cilium assembly (occurs in brain ventricle; occurs in ependymal cell) [PMID 25605782]
- Ttc8 acts causally upstream of or within establishment of planar polarity (occurs in brain ventricle) [PMID 25605782]
- Ttc8 has protein binding; input Dzip1 [PMID 27979967]
- Ttc8 has protein binding; input Vangl2; occurs in brain ventricle [PMID 25605782]
Other statements:
- Ttc8 (located in ciliary basal body) [PMID 22922713]
- Ttc8 (located in membrane (part of testis)) [PMID 22139371]
- Ttc8 (part of BBSome (part of eye)) [PMID 20080638]
- Ttc8 (part of BBSome (part of testis)) [PMID 20080638]
- Ttc8 (part of BBSome (part of testis)) [PMID 22072986]
- Ttc8 (part of BBSome) [GO_REF:0000008]